Pathway figure: AIRE expression is controlled by the lymphotoxin pathway
Paper: Autoimmune polyendocrinopathy candidiasis ectodermal dystrophy (APECED): a model disease to study molecular aspects of endocrine autoimmunity. P PETERSON, et al. Clin Exp Immunol. 2004 Mar;135(3):348-357. PMC1808970, F3
Automatic matches of the figure's words to Homo sapiens gene names (unchecked): RELA, RELB, AIRE

Caption: AIRE expression is controlled by the lymphotoxin pathway. The classical (a) and alternative (b) paths of activation through the lymphotoxin beta receptor are shown. LTα and LTβ: lymphotoxin alpha and beta, respectively; LTβR, lymphotoxin beta receptor; IKK alpha and beta, I kappa B kinase alpha and beta, respectively. Adapted from Derudder et al., Muller et al. and Mordmuller et al. [–].
